A compound

## Properties
- Formula: C18H34O2
- Exact mass: 282.2559
- Mol weight: 282.46

## Classification
- Lipids > FA  Fatty acyls > FA01 Fatty Acids and Conjugates > FA0103 Unsaturated fatty acids > Monounsaturated fatty acids

The compound described above: (6Z)-Octadecenoic acid
KEGG compound C08363
Also called: Petroselinic acid; cis-6-Octadecenoic acid

## Cross-references
- CAS: 593-39-5
- PubChem: 10559
- ChEBI: 28194
- LIPIDMAPS: LMFA01030066
- KNApSAcK: C00001235
- PDB-CCD: 4I1[PDBj]
- NIKKAJI: J13.804E
